Pathway: putrescine biosynthesis via L-ornithine pathway
Organism: Nicotiana glauca (Glaucous tobacco) (Tree tobacco)

Class: Amine and polyamine biosynthesis

Sub-pathway: putrescine from L-ornithine
Step 1 of 1: Ornithine decarboxylase, chloroplastic, gene ODC, UniProt E0WN94, EC 4.1.1.17
  L-ornithine + H(+) = putrescine + CO2 [RHEA:22964]
  Cofactors: pyridoxal 5'-phosphate
  Location: Plastid, chloroplast
  Evidence for the pathway: by similarity
